BCAR1 (Homo sapiens): relations recorded in Biofactoid

BCAR1 has its phosphorylation controlled by SRC [PMID 10446041, 10753828, 11257116, 11369622, 12590707, 12601080 and 29 more].
BCAR1 has its state changed by SRC [PMID 8621540, 10446041, 10753828, 11257116, 11369622, 11604500 and 36 more].